Pathway: S-adenosyl-L-methionine biosynthesis
Organism: Haemophilus influenzae (strain ATCC 51907 / DSM 11121 / KW20 / Rd)

Class: Amino-acid biosynthesis

Sub-pathway: S-adenosyl-L-methionine from L-methionine
Step 1 of 1: S-adenosylmethionine synthase, gene metK (HI_1172), UniProt P43762, EC 2.5.1.6
  L-methionine + ATP + H2O = S-adenosyl-L-methionine + phosphate + diphosphate [RHEA:21080]
  Cofactors: Mg(2+), K(+)
  Location: Cytoplasm
  Evidence for the pathway: by sequence model
